Hematopoietic deletion of COX-2 increases adiposity and AT inflammation in obesity
Hematopoietic Cyclooxygenase-2 Deficiency Increases Adipose Tissue Inflammation and Adiposity in Obesity. Nikhil Adi, et al. Obesity (Silver Spring). 2015 Oct;23(10):2037-2045. PMC6368065, Figure 7

Hematopoietic deletion of COX-2 increases adiposity and AT inflammation in obesity. BM-COX-2 deletion leads to inhibition of canonical Wnt signaling pathway which, in turn, can activate the adipogenic process. BMT COX-2 deletion also activates the non-canonical Wnt pathway which may lead to increased adiposity as well as AT inflammation in obesity. Both increased adiposity and AT inflammation may contribute to the development of hepatic steatosis in BM-COX-2-/- mice.

Possible Homo sapiens genes, matched automatically to the figure's text: MT-CO2, DVL3, AXIN1, FZD4, MMP12, FABP4
